Organism: multiple species (generic pathway)

Steps (the source gives no order; links and order are inferred where one step's product is used by another):

Step 1. State transition
Reaction: crotono-betaine + CoA => crotonobetainyl-CoA
Catalysed by: Crotonobetaine-CoA ligase
Leads to: step 6, step 2

Step 2. State transition
Reaction: crotonobetainyl-CoA + H2O => L-carnitine-CoA
Catalysed by: L-carnitine dehydratase
Where:
  L-carnitine dehydratase: family of Homo sapiens SUGCT; Caenorhabditis elegans ZK892.4; Drosophila melanogaster CG10877; Escherichia coli K-12 caiB, yfdE; Macaca mulatta SUGCT; Mus musculus Sugct; Mycobacterium tuberculosis H37Rv Rv1866; Pseudomonas aeruginosa PAO1 PA3592, PA0446, PA3733; Saccharolobus solfataricus P2 SSO3144; Streptomyces coelicolor A3(2) SCO2032
Leads to: step 3, step 5

Step 3. State transition
Reaction: L-carnitine-CoA => D-cartinyl-CoA
Catalysed by: Carnitine racemase
Leads to: step 4

Step 4. State transition
Reaction: D-cartinyl-CoA => D-carnitine + CoA
Catalysed by: Carnitine-CoA ligase

Step 5. State transition
Reaction: L-carnitine-CoA => L-carnitine + CoA
Catalysed by: Carnitine-CoA ligase

Step 6. State transition
Reaction: reduced acceptor + crotonobetainyl-CoA => butyrobetainyl-CoA + acceptor
Catalysed by: Crotonobetaine reductase

Participating genes (1): SUGCT

Name of the pathway: Coenzyme A linked carnitine metabolism
PANTHER Pathway P02732

The degradation of the quaternary amine carnitine and its ligation with CoA which may function as a electron acceptor during anaerobic respiration.
Website=www.biocyc.org/Ecoli/Pathways/
Reference: Voet and Voet (textbook) Biochemistry